CLOCK/ARNTL
Signalling relations curated in SPIKE. Organism: Homo sapiens.

- Complex with members: CLOCK, BMAL1
- Downstream: CLOCK/ARNTL activates (+) XPA by transcription regulation [Kang 2009, PMID 19164551]